Reaction catalysed:
- D-alanyl-D-alanine + H2O = 2 D-alanine
Rhea reactions: D-alanyl-D-alanine + H2O = 2 D-alanine (RHEA:20661)
Cofactors recorded on its proteins: Zn(2+) (5), Fe(2+) (1), Co(2+) (1), Ni(2+) (1)

Swiss-Prot proteins (6 in 6 organisms):
- Enterococcus faecalis (strain ATCC 700802 / V583): vanXB (Q47749)
- Enterococcus faecium (Streptococcus faecium): vanX (Q06241)
- Enterococcus gallinarum: vanXYC (Q9JN36)
- Escherichia coli (strain K12): ddpX (P77790)
- Streptomyces coelicolor (strain ATCC BAA-471 / A3(2) / M145): vanX (Q9XAK6)
- Synechocystis sp. (strain ATCC 27184 / PCC 6803 / Kazusa): ddpX (P74268)

This is EC 3.4.13.22, D-Ala-D-Ala dipeptidase.
Other names: D-alanyl-D-alanine dipeptidase
Class: Hydrolases (EC 3.-.-.-) > Acting on peptide bonds (peptidases) (EC 3.4.-.-) > Dipeptidases (EC 3.4.13.-)
Comments:
- Protects Enterococcus faecium from the antibiotic vancomycin, which can bind to the -D-Ala-D-Ala sequence at the C-terminus of the peptidoglycan pentapeptide.
- Reduces the availability of the free dipeptide D-Ala-D-Ala, which is the precursor for this pentapeptide sequence, allowing D-Ala-(R)-lactate (for which vancomycin has much less affinity) to be added to the cell wall instead.
- The enzyme is stereospecific, as L-Ala-L-Ala, D-Ala-L-Ala and L-Ala-D-Ala are not substrates.
- Belongs to peptidase family M15.
